Reaction catalysed:
- [(1->4)-6-phospho-alpha-D-glucosyl](n) + n ATP + n H2O = [(1->4)-3,6-bisphospho-alpha-D-glucosyl](n) + n AMP + n phosphate + 2n H(+)
Rhea reactions: [(1->4)-6-phospho-alpha-D-glucosyl](n) + n ATP + n H2O = [(1->4)-3,6-bisphospho-alpha-D-glucosyl](n) + n AMP + n phosphate + 2n H(+) (RHEA:10256)
Cofactors recorded on its proteins: Mg(2+) (2)

Swiss-Prot proteins (2 in 2 organisms):
- Arabidopsis thaliana (Mouse-ear cress): GWD3 (Q6ZY51)
- Oryza sativa subsp. japonica (Rice): GWD3 (Q2QTC2)

This is EC 2.7.9.5, phosphoglucan, water dikinase.
Class: Transferases (EC 2.-.-.-) > Transferring phosphorus-containing groups (EC 2.7.-.-) > Phosphotransferases with paired acceptors (EC 2.7.9.-)
Comments:
- The enzyme phosphorylates granular starch that has previously been phosphorylated by EC 2.7.9.4; there is no activity with unphosphorylated glucans.
- It transfers the beta-phosphate of ATP to the phosphoglucan, whereas the gamma-phosphate is transferred to water.
- In contrast to EC 2.7.9.4, which phosphorylates the glucose groups in glucans predominantly on O-6, this enzyme phosphorylates glucose groups in phosphorylated starch predominantly on O-3.
- The protein phosphorylates itself with the beta-phosphate of ATP, which is then transferred to the glucan.
